Spliceosomal active C complex with lariat containi (Spliceosomal active C complex with lariat containing, 5'-end cleaved pre-mRNP:CBC complex [nucleoplasm])
Signalling relations curated in SPIKE. Organism: Homo sapiens.
Generated from Reactome Spliceosomal_active_C_complex_with_lariat_containing__5__end_cleaved_pre_mRNP_CBC_complex__nucleoplasm_1

- Complex with members: CD2BP2, RBMX, HNRNPD, PCBP2, SUGP1, HNRNPF, HNRNPU, RNA Polymerase II (unphosphorylated):TFIIF complex, FUS, PTBP1, DNAJC8, SRSF11, Cleavage and Polyadenylation Complex, SRSF7, HNRNPH1, HNRNPA1, HNRNPK, HNRNPA3, HNRNPM, SRSF2, CCAR1, PCBP1, HNRNPUL1, U2 snRNP, CDC40, SRSF3, U2AF2, HNRNPA2B1, HNRNPA0, HNRNPC, Cap Binding Complex (CBC), DHX38, SRSF6, U5 snRNP, SRSF1, DHX9, RBM5, SRSF5, pre-EJC complex, SRSF4, HNRNPH2, HNRNPR, U2AF1, SRSF9, SMC1A, YBX1, HNRNPL, U6 snRNP